4-Guanidinobutanamide (cpd01973) in ModelSEED biochemistry

formula C5H13N4O, charge 1, mass 145.0; SMILES NC(=[NH2+])NCCCC(N)=O; InChIKey YHVFECVVGNXFKO-UHFFFAOYSA-O

Synonyms: 4-guanidiniumylbutanamide; 4-guanidiniumylbutanamide cation; 4-guanidinobutyramide; 4-guanido-butyramide; 4-guanidobutanamide; amino[(4-amino-4-oxobutyl)amino]methaniminium; gamma-guanidinobutyramide

KEGG C03078; MetaCyc 4-GUANIDO-BUTYRAMIDE; ChEBI 58365; BiGG 4gudbd

Formed in:
- O2 + L-Arginine => H2O + CO2 + 4-Guanidinobutanamide (rxn00401, EC 1.13.12.1)
Consumed in:
- H2O + 4-Guanidinobutanamide <=> NH3 + 4-Guanidinobutanoate (rxn02275, EC 3.5.1.4)